EC 3.1.3.26: 4-phytase (BRENDA) (part 12 of 14)

Thermal stability:
- T1/2 of 16 h at 60°C and 1.5 h at 80°C; Thermothelomyces heterothallicus [Singh 2008]
- enzyme retains stability when incubated at 50°C for 30 min, and over 70% activity retain. Enzyme loses activity rapidly at higher temperatures, with more than 90% activity lost after incubating at 70°C for 2 min; Pectobacterium wasabiae [Shao 2008]
- in the presence CaCl2, PHY US417 recoveres 77% of its activity after incubation at 75°C for 10 min. In the absence of calcium, even so PHY US417 is absolutely stable when incubated for 30 min at 50°C it retains only 22% of activity after 10 min at 60°C; Bacillus subtilis [Farhat 2008]
- more than 50% activity is retained after heating at 100°C for 10 min; Aspergillus japonicus, Aspergillus niger [Promdonkoy 2009]
- phyL exhibits high thermal stability, even at a lower calcium concentration, as it is able to recover 80% of its original activity after denaturation at 95 °C for 10 min; Bacillus licheniformis [Fu 2008]
- replacement of one alpha-helix on the surface of the Aspergillus terreus phytase by the corresponding stretch of Aspergillus niger phytase results in an enzyme with improved thermostability and unaltered enzymatic activity. The thermostability of this hybrid protein is very similar to that of Aspergillus niger phytase, although the fusion protein contains only a 31 amino acid stretch of the more stable parent enzyme; Aspergillus terreus [Jermutus 2001]
- the enzyme upon denaturation for 10 min at 75, 85 and 95°C, followed by 1 h renaturation at the room temperature (28°C) in the presence of 5 mmol/l Ca2+, restores 86%, 54%, and 37% activity; Bacillus sp. (in: Bacteria) [Rao 2008]
- 10-50 °C (purified enzyme, 30 min, pH 6.5, in presence of 20 mM Ca2+, completely stable, 40% activity is retained at 10°C. The enzyme is more thermostable in presence of CaCl2 and exhibits almost 100% residual activity at temperature range 20-50°C and 63% activity at 70°C after 30 min of preincubation, followed by sharp decline in thermostability); Priestia aryabhattai [Pal Roy 2017]
- 10-80 °C (purified native enzyme, over 70% activity remains after 180 h); Loigolactobacillus coryniformis [Demir 2018]
- 100 °C (a minor increase of wild type enzyme activity is observed after 1 min, after 5 and 20 min at 100°C the activity is reduced to 4% and 1% of the initial activity); Aspergillus fumigatus [Brinch-Pedersen 2006]
- 100 °C (purified recombinant enzyme, pH 2.0, after 20 min inactivation, loss of 50% activity after 4 min); uncultured bacterium [Tan 2015]
- 15 °C (purified recombinant His-tagged enzyme, over 50% activity remaining); Prevotella ruminicola [Mootapally 2016]
- 22 °C (2 min, stable); Aspergillus fumigatus [Ullah 2000]
- 30 °C (24 h, stable. The enzyme may be a 3-phytase, EC 3.1.3.8, or a 6-phytase, EC 3.1.3.26. The product of the hydrolysis of myo-inositol hexakisphosphate i.e. myo-inositol 1,2,3,4,5-pentakisphosphate or myo-inositol 1,3,4,5,6-pentakisphosphate has not been identified); Aspergillus niger [Vats 2005]
- 30-50 °C (1 h, no loss of activity); Escherichia coli [Greiner 1993]
- 35 °C (90 min, stable); Avena sativa [Greiner 1999]
- 37 °C (1 h, 90% loss of activity, 81-85% protection when heated in presence of myo-inositol hexakisphosphate, glucose 6-phosphate or phosphate); Vigna radiata var. radiata [Mandal 1972]
- 37 °C (20 min, less than 5% of activity of enzyme in 0.01 M sodium citrate buffer, about 5% loss of activity in 0.2 M sodium citrate buffer, about 10% loss of activity in 0.2 M sodium acetate buffer, about 15% loss of activity in 0.01 sodium acetate bugffer); Aspergillus fumigatus [Rodriguez 2000]
- 37 °C (24 h, stable. The enzyme may be a 3-phytase, EC 3.1.3.8, or a 6-phytase, EC 3.1.3.26. The product of the hydrolysis of myo-inositol hexakisphosphate i.e. myo-inositol 1,2,3,4,5-pentakisphosphate or myo-inositol 1,3,4,5,6-pentakisphosphate has not been identified); Aspergillus niger [Vats 2005]
- 37 °C (purified recombinant His-tagged wild-type enzyme, pH 2.5, half-life is 2 h, and for mutant rPhyA6DB 5.4 h); uncultured bacterium [Tan 2016]
- 40 °C (90 min, 15% loss of activity); Avena sativa [Greiner 1999]
- 40 °C (90 min, no loss of activity up to); Secale cereale [Greiner 1998]
- 40-55 °C (10 min, no loss of activity); Glycine max [Gibson 1988]
- 45 °C (24 h, stable. The enzyme may be a 3-phytase, EC 3.1.3.8, or a 6-phytase, EC 3.1.3.26. The product of the hydrolysis of myo-inositol hexakisphosphate i.e. myo-inositol 1,2,3,4,5-pentakisphosphate or myo-inositol 1,3,4,5,6-pentakisphosphate has not been identified); Aspergillus niger [Vats 2005]
- 45 °C (90 min, no significant loss of activity at temperatures up ro, phytase LP11, LP12 and LP2); Lupinus albus [Greiner 2002]
- 45-50 °C (there are two phases in thermal inactivation: when the temperature is between 45°C and 50°C, the thermal inactivation can be characterized as an irreversible inactivation which has some residual activity and when the temperature is above 55°C the thermal inactivation can be characterized as an irreversible process which has no residual activity); Aspergillus niger [Wang 2004a]
- 48 °C (melting temperature, recombinant His-tagged enzyme); uncultured bacterium [Tan 2016]
- 49 °C (t1/2: 138 min, wild-type enzyme); Aspergillus niger [Jermutus 2001]
- 49 °C (t1/2: 53 min, wild-type enzyme); Aspergillus terreus [Jermutus 2001]
- 50 °C (10 min, stable); Phaseolus vulgaris [Lolas 1977]
- 50 °C (10 min, stable up to); Glycine max [Sutardy; Buckle 1986]
- 50 °C (30 min, in presence of sodium myo-inositol hexakisphosphate or p-nitrophenyl phosphate, 1 mM Mg2+, 0.04 M Tris-succinate buffer, pH 7.0, less than 10% inactivation); Homo sapiens [Bitar 1972]
- 50 °C (4°C, 90 min, 61% loss of activity); Avena sativa [Greiner 1999]
- 50 °C (90 min, 15% loss of activity); Secale cereale [Greiner 1998]
- 50 °C (90 min, 15% loss of activity of phytase, phytase LP11, LP12 and LP2); Lupinus albus [Greiner 2002]
- 50 °C (pH 4, 30 min, stable up to); Citrobacter braakii [Kim 2003]
- 50 °C (stable up to); Brassica rapa subsp. oleifera [Mahajan 1997]
- 50-75 °C (the purified phytase retains 73.6% of its activity after being incubated at 50°C for 10 min, while its activity is quickly lost after incubation at 65°C or 70°C for 10 min); Rhodotorula mucilaginosa [Yu 2015]
- 50-80 °C (half-life of the enzyme at 50, 60, 70 and 80°C is 866.2, 693.0, 37.8 and 11.3 min, respectively. The activity is lost completely at 80°C after 55 min incubation); Enterobacter sp. ACSS [Chanderman 2016]
- 55 °C (10 min, 25% loss of activity); Vicia faba [Eskin 1987]
- 55 °C (10 min, stable); Zea mays [Laboure 1993]
- 55 °C (10 min, stable, recombinant enzyme from different expression systems. The enzyme may be a 3-phytase, EC 3.1.3.8, or a 6-phytase, EC 3.1.3.26. The product of the hydrolysis of myo-inositol hexakisphosphate i.e. myo-inositol 1,2,3,4,5-pentakisphosphate or myo-inositol 1,3,4,5,6-pentakisphosphate has not been identified); Escherichia coli [Lee 2005]
- 55 °C (24 h, 11% loss of activity in absence of stabilizing agent, 7% loss of activity in presence of 10 mM CaCl2, 3% loss of activity in presence of 10 mM glycine. The enzyme may be a 3-phytase, EC 3.1.3.8, or a 6-phytase, EC 3.1.3.26. The product of the hydrolysis of myo-inositol hexakisphosphate i.e. myo-inositol 1,2,3,4,5-pentakisphosphate or myo-inositol 1,3,4,5,6-pentakisphosphate has not been identified); Aspergillus niger [Vats 2005]
- 55 °C (half-life: 80 min); Lilium longiflorum [Baldi 1988]
- 55 °C (pH 4, 30 min, about 65% loss of activity); Citrobacter braakii [Kim 2003]
- 55 °C (there are two phases in thermal inactivation: when the temperature is between 45°C and 50°C, the thermal inactivation can be characterized as an irreversible inactivation which has some residual activity and when the temperature is above 55°C the thermal inactivation can be characterized as an irreversible process which has no residual activity); Aspergillus niger [Wang 2004a]
- 57 °C (melting temperature); Yersinia kristensenii [Ariza 2013]
- 60 °C (1 h, 76% loss of activity); Escherichia coli [Greiner 1993]
- 60 °C (1 min incubation at 60°C does not negatively affect the phytase activity of the wild type enzyme); Aspergillus fumigatus [Brinch-Pedersen 2006]
- 60 °C (10 min, 5% loss of activity); Glycine max [Sutardy; Buckle 1986]
- 60 °C (10 min, in presence of 10 mM CaCl2, stable up to); Bacillus sp. (in: Bacteria) [Choi 2001]
- 60 °C (10 min, stable up to); Glycine max [Hegeman 2001]
- 60 °C (30 min, 70% inactivation); Homo sapiens [Bitar 1972]
- 60 °C (4°C, 90 min, complete inactivation); Avena sativa [Greiner 1999]
- 60 °C (60 min: 40% loss of activity of phytase IA, 30% loss of activity of phytase IB, 25% loss of activity of phytase IC, 30% loss of activity of phytase ID, 10% loss of activity of phytase II); Cucurbita maxima [Goel 1979b]
- 60 °C (90 min, 20% loss of activity); Secale cereale [Greiner 1998]
- 60 °C (90 min, 90 min, 79% loss of activity of phytase LP22, 92% loss of activity of phytase LP12 and 85% loss of activity of phytase LP2); Lupinus albus [Greiner 2002]
- 60 °C (loses about 50% of the original activity after 1 h at 60°C); Escherichia coli [Elkhalil 2007]
- 60 °C (pH 4, 30 min, about 90% loss of activity); Citrobacter braakii [Kim 2003]
- 60 °C (purified recombinant His-tagged wild-type enzyme, pH 7.0, half-life is 5.2 min, and for mutant rPhyA6DB 14.5 min); uncultured bacterium [Tan 2016]
- 60 °C (purified recombinant enzyme, pH 2.0, after 30 min inactivation, loss of 50% activity after 15 min); uncultured bacterium [Tan 2015]
- 60-80 °C (enzyme activity is above 60% after treatment at 80°C for 10 min, and 54% of the activity is retained at 80°C for 15 min); Yersinia intermedia [Huang 2006]
- 62 °C (1 h, no loss of activity, mutant enzyme Q84W/Y277D/W68E/K97C/R181Y/N226C/A95P/S168E); Escherichia coli [Garrett 2004]
- 64 °C (Tm-value for parental phytase is 63.7°C); Escherichia coli [Garrett 2004]
- 65 °C (10 min, 55% loss of activity); Phaseolus vulgaris [Lolas 1977]
- 65 °C (10 min, 55-70% loss of activity, recombinant enzyme from different expression systems. The enzyme may be a 3-phytase, EC 3.1.3.8, or a 6-phytase, EC 3.1.3.26. The product of the hydrolysis of myo-inositol hexakisphosphate i.e. myo-inositol 1,2,3,4,5-pentakisphosphate or myo-inositol 1,3,4,5,6-pentakisphosphate has not been identified); Escherichia coli [Lee 2005]
- 65 °C (10 min, 70% loss of activity); Zea mays [Laboure 1993]
- 65 °C (20 min, about 35% loss of activity in 0.01 M sodium acetate buffer, about 40% loss of activity in 0.2 M acetate buffer, about 45% loss of activity in 0.01 M sodium citrate buffer, about 65% loss of activity in 0.2 M sodium citrate buffer); Aspergillus fumigatus [Rodriguez 2000]
- 65 °C (half-life: 30 min in absence of stabilizing agent, 6 h in presence of 20 mM glycine, 2 h in presence of 10 mM CaCl2. The enzyme may be a 3-phytase, EC 3.1.3.8, or a 6-phytase, EC 3.1.3.26. The product of the hydrolysis of myo-inositol hexakisphosphate i.e. myo-inositol 1,2,3,4,5-pentakisphosphate or myo-inositol 1,3,4,5,6-pentakisphosphate has not been identified); Aspergillus niger [Vats 2005]
- 65 °C (pH 4, 30 min, about 95% loss of activity); Citrobacter braakii [Kim 2003]
- 66.5 °C (thermic denaturation (1 h)); Debaryomyces castellii [Ragon 2008]
- 70 °C (1 h, complete loss of activity); Escherichia coli [Greiner 1993]
- 70 °C (10 min, 90% loss of activity); Glycine max [Hegeman 2001]
- 70 °C (10 min, 91% loss of activity); Glycine max [Gibson 1988]
- 70 °C (10 min, about 15% loss of activity, in presence of 1 mM Ca2+); Bacillus licheniformis [Tye 2002]
- 70 °C (10 min, about 50% loss of activity); Glycine max [Sutardy; Buckle 1986]
- 70 °C (10 min, about 70% loss of activity, with 1 mM Ca2+); Bacillus subtilis [Tye 2002]
- 70 °C (10 min, complete inactivation); Vicia faba [Eskin 1987]
- 70 °C (10 min, in presence of 10 mM CaCl2, 35% loss of activity); Bacillus sp. (in: Bacteria) [Choi 2001]
- 70 °C (15 s, 90% loss of activity); Peniophora lycii [Ullah 2003a]
- 70 °C (2 min, 42% loss of activity); Aspergillus fumigatus [Ullah 2000]
- 70 °C (2 min, 42% loss of activity, irreversible); Aspergillus fumigatus [Ullah 2000]
- 70 °C (60 min: 65% loss of activity of phytase IA, 55% loss of activity of phytase IB, 60% loss of activity of phytase IC, 58% loss of activity of phytase ID, 40% loss of activity of phytase II); Cucurbita maxima [Goel 1979b]
- 70 °C (80% activity at 70°C and pH 8.0 for up to 3 h); Sporolactobacillus laevolacticus [Fu 2008]
- 70 °C (complete inactivation after 50 min); Brassica rapa subsp. oleifera [Mahajan 1997]
- 70 °C (enzyme is stable up to 70°C); Bacillus subtilis [Fu 2008]
- 70 °C (melting temperature); Hafnia alvei [Ariza 2013]
- 75 °C (10 min, 10-20% loss of activity, recombinant enzyme from different expression systems. The enzyme may be a 3-phytase, EC 3.1.3.8, or a 6-phytase, EC 3.1.3.26. The product of the hydrolysis of myo-inositol hexakisphosphate i.e. myo-inositol 1,2,3,4,5-pentakisphosphate or myo-inositol 1,3,4,5,6-pentakisphosphate has not been identified); Escherichia coli [Lee 2005]
- 75 °C (10 min, about 35% loss of activity, in presence of 1 mM Ca2+); Bacillus licheniformis [Tye 2002]
- 75 °C (10 min, about 65% loss of activity, with 1 mM Ca2+); Bacillus subtilis [Tye 2002]
- 75.7 °C (Tm-value for mutant enzyme Q84W/Y277D/W68E/K97C/R181Y/N226C/A95P/S168E); Escherichia coli [Garrett 2004]
- 80 °C (10 min, about 35% loss of activity, in presence of 1 mM Ca2+); Bacillus licheniformis [Tye 2002]
- 80 °C (10 min, about 60% loss of activity, with 1 mM Ca2+); Bacillus subtilis [Tye 2002]
- 80 °C (10 min, complete inactivation); Phaseolus vulgaris [Lolas 1977]
- 80 °C (10 min, complete loss of activity); Glycine max [Hegeman 2001]
- 80 °C (10 min, in presence of 10 mM CaCl2, 50% loss of activity); Bacillus sp. (in: Bacteria) [Choi 2001]
- 80 °C (2 min, 92% loss of activity); Aspergillus fumigatus [Ullah 2000]
- 80 °C (2 min, 92% loss of activity, irreversible); Aspergillus fumigatus [Ullah 2000]
- 80 °C (3 min, 78% loss of activity); Aspergillus niger [Casey 2003]
- 80 °C (60 min: 90% loss of activity of phytase IA, 80% loss of activity of phytase IB, 92% loss of activity of phytase IC, 88% loss of activity of phytase ID, 80% loss of activity of phytase II); Cucurbita maxima [Goel 1979b]
- 80 °C (about 25% loss of activity after 1 min, about 50% loss of activity after 2 min, about 65% loss of activity after 3 min); Rhizopus microsporus var. oligosporus [Casey 2004]
- 80 °C (about 50% of its original activity remains after incubation at 80°C for 10 min in the presence of 10 mM CaCl2); Bacillus sp. (in: Bacteria) [Fu 2008]
- 80 °C (enzyme expressed from synthetic gene encoding Peniophora lycii phytase expressed in methylotrophic yeast Pichia pastoris, 75% loss of activity after 10 min); Peniophora lycii [Xiong 2006]
- 80 °C (half-life is 11.3 min); Enterobacter sp. ACSS [Chanderman 2016]
- 80 °C (pH 5.5, 60 min, 38% loss of activity); Peniophora lycii [Lassen 2001]
- 80 °C (pH 5.5, 60 min, 62% loss of activity); Ceriporia sp. [Lassen 2001]
- 80 °C (pH 5.5, 60 min, 78% loss of activity); Ceriporia sp. [Lassen 2001]
- 80 °C (pH 5.5, 60 min, 85% loss of activity); Trametes pubescens [Lassen 2001]
- 80 °C (pH 5.5, 60 min,53% loss of activity); Agrocybe pediades [Lassen 2001]
- 80 °C (purified recombinant His-tagged wild-type enzyme, pH 7.0, half-life is 2.3 min, and for mutant rPhyA6DB 7.0 min); uncultured bacterium [Tan 2016]
- 80 °C (purified recombinant enzyme, pH 2.0, after 25 min inactivation, loss of 50% activity after 7 min); uncultured bacterium [Tan 2015]
- 80 °C (retains 14% activity at 80°C); Yersinia pestis [Huang 2008]
- 80 °C (retains 50% activity at 80°C); Yersinia rohdei [Huang 2008]
- 85 °C (10 min, 27% loss of activity,mutant enzyme Q84W/Y277D/W68E/K97C/R181Y/N226C/A95P/S168E); Escherichia coli [Garrett 2004]
- 85 °C (10 min, about 30% loss of activity, in presence of 1 mM Ca2+); Bacillus licheniformis [Tye 2002]
- 85 °C (10 min, about 45% loss of activity, with 1 mM Ca2+); Bacillus subtilis [Tye 2002]
- 90 °C (10 min, about 30% loss of activity, in presence of 1 mM Ca2+); Bacillus licheniformis [Tye 2002]
- 90 °C (10 min, about 65% loss of activity, with 1 mM Ca2+); Bacillus subtilis [Tye 2002]
- 90 °C (10 min, complete inactivation); Glycine max [Sutardy; Buckle 1986]
- 90 °C (20 min, about 35% loss of activity in 0.01 M sodium acetate buffer, about 40% loss of activity in 0.2 M acetate buffer, about 45% loss of activity in 0.01 M sodium citrate buffer, about 65% loss of activity in 0.2 M sodium citrate buffer); Aspergillus fumigatus [Rodriguez 2000]
- 95 °C (about 40% loss of activity after 15 min, about 60% loss of activity after 30 min, in presence of 5 mM ca2+); Bacillus licheniformis [Tye 2002]
- 95 °C (about 55% loss of activity after 15 min, about 75% loss of activity after 30 min, with 5 mM Ca2+); Bacillus subtilis [Tye 2002]

Stability:
- CaCl2 increases pH-stability and thermal stability; Bacillus sp. (in: Bacteria) [Choi 2001]
- denaturation in urea, in presence of 2 mM dithiothreitol, the inactivation and unfolding are greatly enhanced at the same concentration of denaturant, the enzyme may be a 3-phytase, EC 3.1.3.8, or a 6-phytase, EC 3.1.3.26. The product of the hydrolysis of myo-inositol hexakisphosphate i.e. myo-inositol 1,2,3,4,5-pentakisphosphate or myo-inositol 1,3,4,5,6-pentakisphosphate has not been identified; Aspergillus niger [Wang 2004b]
- enzyme expressed in Pichia pastoris is not inactivated by pelleting above 80°C, enzyme expressed in Saccharomyces cerevisiae and Pseudomonas fluorescens are inactivated by pelleting above 80°C; Escherichia coli [Silversides 2004]
- strong resistance to proteases, with 90% of activity remaining after treatment with pepsin and trypsin at 37°C for 60 min; Yersinia intermedia [Huang 2006]
- the enzyme can withstand repeated freezing and thawing without appreciable loss of acticity; Glycine max, Phaseolus vulgaris [Sutardy; Buckle 1986, Lolas 1977]
- the enzyme is resistant to proteases such as trypsin or pepsin when incubated for 2 h at 37°C. Papain, elastase and pancreatin slightly decrease activity to 85%, 80% and 70%, respectively, of the original activity; Citrobacter braakii [Kim 2003]
- the role of disulfide bridges in the folding of Aspergillus niger PhyB is investigated using dynamic light scattering. Guanidinium chloride (1 M) unfolds phytase. Its removal by dialysis refolds the protein. Tris(2-carboxyethyl)phosphine (TCEP) reduces the refolding activity by 68%. The hydrodynamic radius of PhyB phytase decreases from 5.5 to 4.14 nm when the protein is subjected to 1.0 M GuCl concentration. The active homodimer, is reduced to a monomer; Aspergillus niger [Ullah 2008b]

Storage:
- 2°C, 0.01 M Tris-maleate buffer, pH 6.5, stable for at least 6 weeks; Phaseolus vulgaris [Lolas 1977]
- PHY produced by Penicllium griseoroseum strain T73 retains 75%, 66% and 68% of the initial activity after four weeks of storage at -20°C, 8°C, and 25°C, respectively; Penicillium chrysogenum [Ribeiro Correa 2015]

Crystal structure:
- apo-enzyme, to 1.9 A resolution, and in complex with substrate analogue myo-inositiol hexakissulfate, to 1.59 A resolution. Te substrate analogue is coordinated by residues Arg18, His19, Arg22, Thr25, Lys26, His128, Thr219, His306, Asp307 and a number of water molecules. The Nepsilon2 atom of the catalytic nucleophile, His19, lies 3.2 A from S6 of the analogue and is in-line with the S-O bond from the inositol ring. The OD1 atom of Asp307, the proton donor, forms an H-bond with the oxygen at position 6 of the inositol ring; Hafnia alvei [Ariza 2013]
- crystal structure at resolution higher than 1.7 A, native enzyme and enzyme in complex with P=4 at pH 5.5 and at pH 7.5. The enzyme may be a 3-phytase, EC 3.1.3.8, or a 6-phytase, EC 3.1.3.26. The product of the hydrolysis of myo-inositol hexakisphosphate i.e. myo-inositol 1,2,3,4,5-pentakisphosphate or myo-inositol 1,3,4,5,6-pentakisphosphate has not been identified; Aspergillus fumigatus [Liu 2004]
- crystal structure of the phytase from Bacillus amyloliquefaciens DS11 demonstrate that a negatively charged active site provides a favorable electrostatic environment for the positively charged calcium-phytate complex; Bacillus amyloliquefaciens [Fu 2008]
- determined at 2.1 A resolution in partially and fully Ca2+-loaded states. Two calcium ions form a biocalcium center where the Asp308 carboxylate serves as a bridging arm, stabilizing the circular arrangement of the propeller structure. Three calcium ions at the active site form a triadic calcium center and neutralize an otherwise negatively charged calcium cage surrounded by a total of six aspartate and glutamate residues. The top of the molecular structure forms a shallow cleft that is lined predominantly with negatively charged side chains. The calcium-occupied cleft turns into a favorable electrostatic environment for the binding of phytate together with nearby Lys76, Lys77, Arg122, and Lys179. In addition, Ca2+ participates in catalysis directly by binding the phosphate group(s) of the substrate. Ca2+ reduces the negative charge around the active site cleft such that phytate neutralized by Ca2+ can easily fit to the active site; Bacillus amyloliquefaciens [Fu 2008]
- hanging-drop vapour diffusion method at 22°C, crystal structure determined at 1.5 A resolution. The crystal structure clearly shows a partially occupied phosphohistidine residue, the transient reaction intermediate of the enzyme, at the active site; Aspergillus fumigatus [Xiang 2004]
- in complex with phosphate, to 1.9 A resolution; Yersinia kristensenii [Ariza 2013]
- phytase in complex with persulfated phytate, determination of three different structures from three crystal forms: phytase alone, phytase bound with myo-inositol hexasulfate at a location slightly away from the active site and phytase bound with myo-inositol hexosulfate at the active site. The crystal structures reveal a phytase fold of the dual-specificity phosphatase type. The active site is locatewd near a conserved Cys241-containing P loop. The enzyme may be a 3-phytase, EC 3.1.3.8, or a 6-phytase, EC 3.1.3.26. The product of the hydrolysis of myo-inositol hexakisphosphate i.e. myo-inositol 1,2,3,4,5-pentakisphosphate or myo-inositol 1,3,4,5,6-pentakisphosphate has not been identified; Selenomonas ruminantium [Chu 2004]
- the crystal structure of the enzyme in complex with phosphate reveals that two phosphates and four calcium ions are tightly bound at the active site; Bacillus subtilis [Shin 2001]

References:
[Greiner 1998] Greiner, R.; Konietzny, U.; Jany, K.D. Purification and properties of a phytase from rye (1998), J. Food Biochem., 22, 143-161.
[Greiner 1999] Greiner, R.; Alminger, M.L. Purification and characterization of a phytate-degrading enzyme from germinated oat (Avena sativa) (1999), J. Sci. Food Agric., 79, 1453-1460.
[Greiner 1993] Greiner, R.; Konietzny, U.; Jany, K.D. Purification and characterization of two phytases from Escherichia coli (1993), Arch. Biochem. Biophys., 303, 107-113.
[Gibson 1988] Gibson, D.M.; Ullah, A.H.J. Purification and characterization of phytase from cotyledons of germinating soybean seeds (1988), Arch. Biochem. Biophys., 260, 503-513.
[Goel 1979b] Goel, M.; Sharma, C.B. Multiple forms of phytases in germinating cotyledons of Cucurbita maxima (1979), Phytochemistry, 18, 1939-1942.
[Sutardy; Buckle 1986] Sutardy; Buckle, K.A. The characteristics of soybean phytase (1986), J. Food Biochem., 10, 197-216.
[Eskin 1987] Eskin, N.A.M.; Johnson, S. Isolation and partial purification of phytase from Vicia faba minor (1987), Food Chem., 26, 149-155.
[Lolas 1977] Lolas, G.M.; Markakis, P. The phytase of navy beans (Phaseolus aureus) (1977), J. Food Sci., 42, 1094-1097.
[Mandal 1972] Mandal, N.C.; Burman, S.; Biswas, B.B. Isolation, purification and characterization of phytase from germinating mung beans (1972), Phytochemistry, 11, 495-502.
[Mahajan 1997] Mahajan, A.; Dua, S. Nonchemical approach for reducing antinutritional factors in rapeseed (Brassica campestris var. Toria) and characterization of enzyme phytase (1997), J. Agric. Food Chem., 45, 2504-2508.
[Laboure 1993] Laboure, A.M.; Gagnon, J.; Lescure, A.M. Purification and characterization of a phytase (myo-inositol-hexakisphosphate phosphohydrolase) accumulated in maize (Zea mays) seedlings during germination (1993), Biochem. J., 295, 413-419.
[Baldi 1988] Baldi, B.G.; Scott, J.J.; Everard, J.D.; Loewus, F.A. Localization of constitutive phytases in lily pollen and properties of the pH 8 form (1988), Plant Sci., 56, 137-147.
[Bitar 1972] Bitar, K.; Reinhold, J.G. Phytase and alkaline phosphatase activities in intestinal mucosae of rat, chicken, calf, and man (1972), Biochim. Biophys. Acta, 268, 442-452.
[Rodriguez 2000] Rodriguez, E.; Mullaney, E.J.; Lei, X.G. Expression of the Aspergillus fumigatus phytase gene in Pichia pastoris and characterization of the recombinant enzyme (2000), Biochem. Biophys. Res. Commun., 268, 373-378.
[Lassen 2001] Lassen, S.F.; Breinholt, J.; Ostergaard, P.R.; Brugger, R.; Bischoff, A.; Wyss, M.; Fuglsang, C.C. Expression, gene cloning, and characterization of five novel phytases from four basidiomycete fungi: Peniophora lycii, Agrocybe pediades, a Ceriporia sp., and Trametes pubescens (2001), Appl. Environ. Microbiol., 67, 4701-4707.
[Tye 2002] Tye, A.J.; Siu, F.K.Y.; Leung, T.Y.C.; Lim, B.L. Molecular cloning and the biochemical characterization of two novel phytases from B. subtilis 168 and B. licheniformis (2002), Appl. Microbiol. Biotechnol., 59, 190-197.
[Ullah 2000] Ullah, A.H.; Sethumadhavan, K.; Lei, X.G.; Mullaney, E.J. Biochemical characterization of cloned Aspergillus fumigatus phytase (phyA) (2000), Biochem. Biophys. Res. Commun., 275, 279-285.
[Ullah 2003a] Ullah, A.H.J.; Sethumadhavan, K. PhyA gene product of Aspergillus ficuum and Peniophora lycii produces dissimilar phytases (2003), Biochem. Biophys. Res. Commun., 303, 463-468.
[Casey 2003] Casey, A.; Walsh, G. Purification and characterization of extracellular phytase from Aspergillus niger ATCC 9142 (2003), Bioresour. Technol., 86, 183-188.
[Kim 2003] Kim, H.W.; Kim, Y.O.; Lee, J.H.; Kim, K.K.; Kim, Y.J. Isolation and characterization of a phytase with improved properties from Citrobacter braakii (2003), Biotechnol. Lett., 25, 1231-1234.
[Wang 2004a] Wang, X.Y.; Meng, F.G.; Zhou, H.M. Unfolding and inactivation during thermal denaturation of an enzyme that exhibits phytase and acid phosphatase activities (2004), Int. J. Biochem. Cell Biol., 36, 447-459.
[Greiner 2002] Greiner, R. Purification and characterization of three phytases from germinated lupine seeds (Lupinus albus var. amiga) (2002), J. Agric. Food Chem., 50, 6858-6864.
[Casey 2004] Casey, A.; Walsh, G. Identification and characterization of a phytase of potential commercial interest (2004), J. Biotechnol., 110, 313-322.
[Jermutus 2001] Jermutus, L.; Tessier, M.; Pasamontes, L.; van Loon, A.P.; Lehmann, M. Structure-based chimeric enzymes as an alternative to directed enzyme evolution: phytase as a test case (2001), J. Biotechnol., 85, 15-24.
[Xiang 2004] Xiang, T.; Liu, Q.; Deacon, A.M.; Koshy, M.; Kriksunov, I.A.; Lei, X.G.; Hao, Q.; Thiel, D.J. Crystal structure of a heat-resilient phytase from Aspergillus fumigatus, carrying a phosphorylated histidine (2004), J. Mol. Biol., 339, 437-445.
[Choi 2001] Choi, Y.M.; Suh, H.J.; Kim, J.M. Purification and properties of extracellular phytase from Bacillus sp. KHU-10 (2001), J. Protein Chem., 20, 287-292.
[Hegeman 2001] Hegeman, C.E.; Grabau, E.A. A novel phytase with sequence similarity to purple acid phosphatases is expressed in cotyledons of germinating soybean seedlings (2001), Plant Physiol., 126, 1598-1608.
[Shin 2001] Shin, S.; Ha, N.C.; Oh, B.C.; Oh, T.K.; Oh, B.H. Enzyme mechanism and catalytic property of beta propeller phytase (2001), Structure, 9, 851-858.
[Garrett 2004] Garrett, J.B.; Kretz, K.A.; O'Donoghue, E.; Kerovuo, J.; Kim, W.; Barton, N.R.; Hazlewood, G.P.; Short, J.M.; Robertson, D.E.; Gray, K.A. Enhancing the thermal tolerance and gastric performance of a microbial phytase for use as a phosphate-mobilizing monogastric-feed supplement (2004), Appl. Environ. Microbiol., 70, 3041-3046.
[Xiong 2006] Xiong, A.S.; Yao, Q.H.; Peng, R.H.; Zhang, Z.; Xu, F.; Liu, J.G.; Han, P.L.; Chen, J.M. High level expression of a synthetic gene encoding Peniophora lycii phytase in methylotrophic yeast Pichia pastoris (2006), Appl. Microbiol. Biotechnol., 72, 1039-1047.
[Wang 2004b] Wang, X.Y.; Meng, F.G.; Zhou, H.M. The role of disulfide bonds in the conformational stability and catalytic activity of phytase (2004), Biochem. Cell Biol., 82, 329-334.
[Lee 2005] Lee, S.; Kim, T.; Stahl, C.H.; Lei, X.G. Expression of Escherichia coli AppA2 phytase in four yeast systems (2005), Biotechnol. Lett., 27, 327-334.
[Vats 2005] Vats, P.; Banerjee, U.C. Biochemical characterisation of extracellular phytase (myo-inositol hexakisphosphate phosphohydrolase) from a hyper-producing strain of Aspergillus niger van Teighem (2005), J. Ind. Microbiol. Biotechnol., 32, 141-147.
[Silversides 2004] Silversides, F.G.; Scott, T.A.; Bedford, M.R. The effect of phytase enzyme and level on nutrient extraction by broilers (2004), Poult. Sci., 83, 985-989.
[Liu 2004] Liu, Q.; Huang, Q.; Lei, X.G.; Hao, Q. Crystallographic snapshots of Aspergillus fumigatus phytase, revealing its enzymatic dynamics (2004), Structure, 12, 1575-1583.
[Chu 2004] Chu, H.M.; Guo, R.T.; Lin, T.W.; Chou, C.C.; Shr, H.L.; Lai, H.L.; Tang, T.Y.; Cheng, K.J.; Selinger, B.L.; Wang, A.H. Structures of Selenomonas ruminantium phytase in complex with persulfated phytate: DSP phytase fold and mechanism for sequential substrate hydrolysis (2004), Structure, 12, 2015-2024.
[Huang 2006] Huang, H.; Luo, H.; Yang, P.; Meng, K.; Wang, Y.; Yuan, T.; Bai, Y.; Yao, B. A novel phytase with preferable characteristics from Yersinia intermedia (2006), Biochem. Biophys. Res. Commun., 350, 884-889.
[Elkhalil 2007] Elkhalil, E.A.; Maenner, K.; Borriss, R.; Simon, O. In vitro and in vivo characteristics of bacterial phytases and their efficacy in broiler chickens (2007), Br. Poult. Sci., 48, 64-70.
[Brinch-Pedersen 2006] Brinch-Pedersen, H.; Hatzack, F.; Stoeger, E.; Arcalis, E.; Pontopidan, K.; Holm, P.B. Heat-stable phytases in transgenic wheat (Triticum aestivum L.): deposition pattern, thermostability, and phytate hydrolysis (2006), J. Agric. Food Chem., 54, 4624-4632.
[Ragon 2008] Ragon, M.; Neugnot-Roux, V.; Chemardin, P.; Moulin, G.; Boze, H. Molecular gene cloning and overexpression of the phytase from Debaryomyces castellii CBS 2923 (2008), Protein Expr. Purif., 58, 275-283.
[Fu 2008] Fu, S.; Sun, J.; Qian, L.; Li, Z. Bacillus phytases: present scenario and future perspectives (2008), Appl. Biochem. Biotechnol., 151, 1-8.
[Huang 2008] Huang, H.; Luo, H.; Wang, Y.; Fu, D.; Shao, N.; Wang, G.; Yang, P.; Yao, B. A novel phytase from Yersinia rohdei with high phytate hydrolysis activity under low pH and strong pepsin conditions (2008), Appl. Microbiol. Biotechnol., 80, 417-426.
[Promdonkoy 2009] Promdonkoy, P.; Tang, K.; Sornlake, W.; Harnpicharnchai, P.; Kobayashi, R.S.; Ruanglek, V.; Upathanpreecha, T.; Vesaratchavest, M.; Eurwilaichitr, L.; Tanapongpipat, S. Expression and characterization of Aspergillus thermostable phytases in Pichia pastoris (2009), FEMS Microbiol. Lett., 290, 18-24.
[Ullah 2008b] Ullah, A.H.; Sethumadhavan, K.; Mullaney, E.J. Unfolding and refolding of Aspergillus niger PhyB phytase: role of disulfide bridges (2008), J. Agric. Food Chem., 56, 8179-8183.
[Rao 2008] Rao, D.E.; Rao, K.V.; Reddy, V.D. Cloning and expression of Bacillus phytase gene (phy) in Escherichia coli and recovery of active enzyme from the inclusion bodies (2008), J. Appl. Microbiol., 105, 1128-1137.
[Singh 2008] Singh, B.; Satyanarayana, T. Phytase production by Sporotrichum thermophile in a cost-effective cane molasses medium in submerged fermentation and its application in bread (2008), J. Appl. Microbiol., 105, 1858-1865.
[Shao 2008] Shao, N.; Huang, H.; Meng, K.; Luo, H.; Wang, Y.; Yang, P.; Yao, B. Cloning, expression, and characterization of a new phytase from the phytopathogenic bacterium Pectobacterium wasabiae DSMZ 18074 (2008), J. Microbiol. Biotechnol., 18, 1221-1226.
[Farhat 2008] Farhat, A.; Chouayekh, H.; Ben Farhat, M.; Bouchaala, K.; Bejar, S. Gene cloning and characterization of a thermostable phytase from Bacillus subtilis US417 and assessment of its potential as a feed additive in comparison with a commercial enzyme (2008), Mol. Biotechnol., 40, 127-135.
[Ariza 2013] Ariza, A.; Moroz, O.V.; Blagova, E.V.; Turkenburg, J.P.; Waterman, J.; Roberts, S.M.; Vind, J.; Sj?holm, C.; Lassen, S.F.; De Maria, L.; Glitsoe, V.; Skov, L.K.; Wilson, K.S. Degradation of phytate by the 6-phytase from Hafnia alvei: a combined structural and solution study (2013), PLoS ONE, 8, e65062.
[Chanderman 2016] Chanderman, A.; Puri, A.; Permaul, K.; Singh, S. Production, characteristics and applications of phytase from a rhizosphere isolated Enterobacter sp. ACSS (2016), Bioprocess Biosyst. Eng., 39, 1577-1587 .
[Pal Roy 2017] Pal Roy, M.; Datta, S.; Ghosh, S. A novel extracellular low-temperature active phytase from Bacillus aryabhattai RS1 with potential application in plant growth (2017), Biotechnol. Prog., 33, 633-641 .
[Yu 2015] Yu, P.; Wang, X.T.; Liu, J.W. Purification and characterization of a novel cold-adapted phytase from Rhodotorula mucilaginosa strain JMUY14 isolated from Antarctic (2015), J. Basic Microbiol., 55, 1029-1039 .
[Tan 2015] Tan, H.; Wu, X.; Xie, L.; Huang, Z.; Gan, B.; Peng, W. Cloning, overexpression, and characterization of a metagenome-derived phytase with optimal activity at low pH (2015), J. Microbiol. Biotechnol., 25, 930-935 .
[Tan 2016] Tan, H.; Miao, R.; Liu, T.; Cao, X.; Wu, X.; Xie, L.; Huang, Z.; Peng, W.; Gan, B. Enhancing the thermal resistance of a novel acidobacteria-derived phytase by engineering of disulfide bridges (2016), J. Microbiol. Biotechnol., 26, 1717-1722 .
[Mootapally 2016] Mootapally, C.; Nathani, N.; Patel, A.; Jakhesara, S.; Joshi, C. Mining of ruminant microbial phytase (RPHY1) from metagenomic data of Mehsani buffalo breed identification, gene cloning, and characterization (2016), J. Mol. Microbiol. Biotechnol., 26, 252-260 .
[Ribeiro Correa 2015] Ribeiro Correa, T.; de Queiroz, M.; de Araujo, E. Cloning, recombinant expression and characterization of a new phytase from Penicillium chrysogenum (2015), Microbiol. Res., 170, 205-212 .
[Demir 2018] Demir, Y.; Dikbas, N.; Beydemir, S. Purification and biochemical characterization of phytase enzyme from Lactobacillus coryniformis (MH121153) (2018), Mol. Biotechnol., 60, 783-790 .